Left side:
- 1(F)-beta-D-fructosylsucrose [1-kestose]: CHEBI:16885; formula C18H32O16, charge 0; SMILES OC[C@H]1O[C@@](CO)(OC[C@@]2(O[C@H]3O[C@H](CO)[C@@H](O)[C@H](O)[C@H]3O)O[C@H](CO)[C@@H](O)[C@@H]2O)[C@@H](O)[C@@H]1O
- sucrose: CHEBI:17992; formula C12H22O11, charge 0; SMILES OC[C@H]1O[C@@](CO)(O[C@H]2O[C@H](CO)[C@@H](O)[C@H](O)[C@H]2O)[C@@H](O)[C@@H]1O
Right side:
- 1,6-kestotetraose: CHEBI:64835; formula C24H42O21, charge 0; SMILES OC[C@H]1O[C@@](CO)(OC[C@H]2O[C@@](CO[C@]3(CO)O[C@H](CO)[C@@H](O)[C@@H]3O)(O[C@H]3O[C@H](CO)[C@@H](O)[C@H](O)[C@H]3O)[C@@H](O)[C@@H]2O)[C@@H](O)[C@@H]1O
- beta-D-glucose [β-D-glucose]: CHEBI:15903; formula C6H12O6, charge 0; SMILES OC[C@H]1O[C@@H](O)[C@H](O)[C@@H](O)[C@@H]1O
Reaction SMILES (left to right): OC[C@H]1O[C@@](CO)(OC[C@@]2(O[C@H]3O[C@H](CO)[C@@H](O)[C@H](O)[C@H]3O)O[C@H](CO)[C@@H](O)[C@@H]2O)[C@@H](O)[C@@H]1O.OC[C@H]1O[C@@](CO)(O[C@H]2O[C@H](CO)[C@@H](O)[C@H](O)[C@H]2O)[C@@H](O)[C@@H]1O>>OC[C@H]1O[C@@](CO)(OC[C@H]2O[C@@](CO[C@]3(CO)O[C@H](CO)[C@@H](O)[C@@H]3O)(O[C@H]3O[C@H](CO)[C@@H](O)[C@H](O)[C@H]3O)[C@@H](O)[C@@H]2O)[C@@H](O)[C@@H]1O.OC[C@H]1O[C@@H](O)[C@H](O)[C@@H](O)[C@@H]1O
Status: approved, chemically balanced.

These participants make up RHEA:33783: 1(F)-beta-D-fructosylsucrose + sucrose = 1,6-kestotetraose + beta-D-glucose
Cross-references: MetaCyc RXN-1804
